Automatic matches of the figure's words to Homo sapiens gene names (unchecked): MAPK8, MAPK1, MAPK10, MAPK13, MAPK9, MAPK11, MAPK14, MAPK3, MAPK12, EGFR

Caption: Model of how Ang-(1-7) via its Mas receptor might inhibit diabetes or high glucose-induced EGF receptor signalling and prevent vascular complications associated with diabetes and/or hyperglycaemia. The pharmacological inhibitors used in the present study are also indicated. (See text for further explanation.)
Paper: Angiotensin-(1-7) inhibits epidermal growth factor receptor transactivation via a Mas receptor-dependent pathway. Saghir Akhtar, et al. Br J Pharmacol. 2012 Mar;165(5):1390-1400. PMC3372724, F7
Pathway figure: How Ang-(1-7) via its Mas receptor might inhibit diabetes or high glucose-induced EGF receptor signalling and prevent vascular complications associated with diabetes and/or hyperglycaemia
